Usp17ld (MGI:MGI:3051372)
GO-CAM causal activity model. Organism: Mus musculus.

Annotated activities:
- Usp17ld has cysteine-type deubiquitinase activity [PMID 11468161]
- Usp17ld acts causally upstream of or within protein deubiquitination [PMID 11468161]